Causal activity model. Organism: Danio rerio.

1. activity of cdh16 [mutant phenotype: PMID 40315416]
   is causally upstream of or within detection of mechanical stimulus involved in sensory perception of sound [mutant phenotype: PMID 40315416]

Gene products: cdh16

Model: Acoustic sensory perception enabled by cdh16 Drer